Organism: Nitrobacter hamburgensis (strain DSM 10229 / NCIMB 13809 / X14)

Sub-pathway: riboflavin from 2-hydroxy-3-oxobutyl phosphate and 5-amino-6-(D-ribitylamino)uracil
Step 1 of 2: 6,7-dimethyl-8-ribityllumazine synthase, gene ribH (Nham_1818), UniProt Q1QMB5, EC 2.5.1.78
  (2S)-2-hydroxy-3-oxobutyl phosphate + 5-amino-6-(D-ribitylamino)uracil = 6,7-dimethyl-8-(1-D-ribityl)lumazine + phosphate + 2 H2O + H(+) [RHEA:26152]
  Evidence for the pathway: by sequence model

Pathway: riboflavin biosynthesis (cofactor biosynthesis) in Nitrobacter hamburgensis (strain DSM 10229 / NCIMB 13809 / X14).
